AG_CONFIRMED_AND_UNCONFIRMED
Arabidopsis thaliana, PlantGSEA

Confirmed and Unconfirmed target genes of transcription factor: AG

Confirmed and Unconfirmed target genes of transcription factor: AG according to Yilmaz et al: AGRIS: the Arabidopsis Gene Regulatory Information Server, an update. Nucleic acids research 2011, 39(Database issue):D1118-1122

Authors: Xijin Ge
Collection: TF

Genes (39):
- GA3OX1 (gibberellin 3-oxidase 1)
- PMEI5 (Plant invertase/pectin methylesterase inhibitor superfamily protein)
- AGL19 (AGAMOUS-like 19)
- CRC (Plant-specific transcription factor YABBY family protein)
- AG (K-box region and MADS-box transcription factor family protein)
- NAC6 (NAC domain containing protein 6)
- WUS (Homeodomain-like superfamily protein)
- ATC (centroradiali)
- WRKY38 (WRKY DNA-binding protein 38)
- HON5 (high mobility group A5)
- ATH1 (homeobox protein ATH1)
- AT2G15590 (spire, putative (DUF1685))
- SHP2 (K-box region and MADS-box transcription factor family protein)
- AP3 (K-box region and MADS-box transcription factor family protein)
- AT2G27330 (RNA-binding (RRM/RBD/RNP motifs) family protein)
- AT3G11000 (DCD (Development and Cell Death) domain protein)
- AT1G02190 (Fatty acid hydroxylase superfamily)
- REM22 (AP2/B3-like transcriptional factor family protein)
- MYB111 (myb domain protein 111)
- MYB110 (myb domain protein 110)
- AGL21 (AGAMOUS-like 21)
- GIK (Putative AT-hook DNA-binding family protein)
- AT4G09100 (RING/U-box superfamily protein)
- AT5G40860 (uncharacterized protein)
- AT5G12000 (kinase with adenine nucleotide alpha hydrolases-like domain-containing protein)
- NUB (C2H2 and C2HC zinc fingers superfamily protein)
- ENDO3 (endonuclease 3)
- AT4G02180 (DC1 domain-containing protein)
- SUP (C2H2 and C2HC zinc fingers superfamily protein)
- BEE3 (BR enhanced expression 3)
- PRK1 (Leucine-rich repeat protein kinase family protein)
- AT5G39540 (F-box associated ubiquitination effector family protein)
- SEP3 (K-box region and MADS-box transcription factor family protein)
- PLPB (PAS/LOV protein B)
- PER4 (Peroxidase superfamily protein)
- AT3G61410 (U-box kinase family protein)
- AT1G47610 (Transducin/WD40 repeat-like superfamily protein)
- AIR1 (Auxin-Induced in Root cultures 1)
- HB40 (homeobox protein 40)
